Pathway figure: Recent Advances in the Roles of Autophagy and Autophagy Proteins in Host Cells During Toxoplasma gondii Infection and Potential Therapeutic Implications
Paper: Recent Advances in the Roles of Autophagy and Autophagy Proteins in Host Cells During Toxoplasma gondii Infection and Potential Therapeutic Implications. Carlos S. Subauste. Front Cell Dev Biol. 2021;9:673813. PMC8220159, F2
Automatic matches of the figure's words to Homo sapiens gene names (unchecked): ULK1, CD40, BCL2

Caption: CD40 induces killing of T. gondii via autophagy. CD40 ligation stimulates autophagy by activating ULK1, upstream kinase in the autophagy pathway. This process is dependent on calcium sensor CaMKKβ that activates energy/nutrient sensor AMPK. Besides activating ULK1, AMPK inhibits mTORC1, an inhibitor of autophagy. In addition, CD40 stimulates autophagy by triggering activation of pro-autophagy proteins PKR and eIF2α, upregulating autophagy protein Beclin 1, and releasing Beclin 1 from its negative regulator Bcl-2 after Bcl-2 phosphorylation induced by TNF receptor (TNFR)-JNK signaling. CD40 induces recruitment of LC3 around parasitophorous vacuole membrane (PVM) followed by Rab7-dependent fusion with lysosomes and killing of parasite. This process requires ULK1, Beclin 1, PI3KC3, ATG5, ATG7, and lysosomal enzymes. Figure was generated using BioRender.com.
